Protoporphyrin-IX biosynthesis in Paenibacillus macerans (Bacillus macerans)

Class: Porphyrin-containing compound metabolism

Sub-pathway: 5-aminolevulinate from L-glutamyl-tRNA(Glu)
Step 1 of 2: Glutamyl-tRNA reductase, gene hemA, UniProt O69108, EC 1.2.1.70
  (S)-4-amino-5-oxopentanoate + tRNA(Glu) + NADP(+) = L-glutamyl-tRNA(Glu) + NADPH + H(+) [RHEA:12344]
  Function: Catalyzes the NADPH-dependent reduction of glutamyl-tRNA(Glu) to glutamate 1-semialdehyde (GSA).
  Evidence for the pathway: by sequence model

Sub-pathway: coproporphyrinogen-III from 5-aminolevulinate
Step 2 of 4: Porphobilinogen deaminase, gene hemC, UniProt O69110, EC 2.5.1.61
  4 porphobilinogen + H2O = hydroxymethylbilane + 4 NH4(+) [RHEA:13185]
  Cofactors: dipyrromethane
